Antigen processing and presentation
KEGG reference pathway map04612
Class: Organismal Systems > Immune system

Interactions and regulation:
* IFNG activates PSME1/PSME2/PSME3.
* TNF activates PSME1/PSME2/PSME3.
* TAPBP binds MHC1 and ABCB2/ABCB3.
* MHC1 changes state to MHC1.
* MHC1 activates TRAV/TRBV and KLRD1 group (KLRD1, KLRC1, KLRC2_3, KLRC4, KIR3DL, KIR2DL1_2_3, KIR2DL4, KIR2DL5, KIR2DS).
* CD8A/CD8B binds MHC1.
* LGMN activates CD74.
* CD74 changes state to CD74.
* CTSB/CTSL/CTSS activates CD74.
* MHC2 activates CD74.
* CD4 binds MHC2.
* MHC2 activates TRAV/TRBV.
* CIITA activates RFX5/RFXANK/RFXAP, CREB1 and NFYA/NFYB/NFYC.
* MHC2 changes state to MHC2.

Orthologs on the map:
* cathepsin B (CTSB, K01363) [EC 3.4.22.1]: human CTSB
* cathepsin L (CTSL, K01365) [EC 3.4.22.15]: human CTSL
* cathepsin S (CTSS, K01368) [EC 3.4.22.27]: human CTSS
* legumain (LGMN, K01369) [EC 3.4.22.34]: human LGMN
* tumor necrosis factor superfamily, member 2 (TNF, TNFA, K03156): human TNF
* heat shock 70kDa protein 1/6/8 (HSPA1_6_8, K03283): human HSPA1A, HSPA1B, HSPA1L, HSPA2, HSPA6, HSPA8; budding yeast SSA1, SSA3, SSB1, SSA4, SSA2, SSB2
* molecular chaperone HtpG (HSP90A, htpG, K04079): human HSP90AA1, HSP90AB1; budding yeast HSC82, HSP82; E. coli htpG
* interferon gamma (IFNG, K04687): human IFNG
* ATP-binding cassette, subfamily B (MDR/TAP), member 2 (ABCB2, TAP1, K05653) [EC 7.4.2.14]: human TAP1
* ATP-binding cassette, subfamily B (MDR/TAP), member 3 (ABCB3, TAP2, K05654) [EC 7.4.2.14]: human TAP2
* cyclic AMP-responsive element-binding protein 1 (CREB1, K05870): human CREB1
* T-cell surface glycoprotein CD4 (CD4, K06454): human CD4
* T-cell surface glycoprotein CD8 alpha chain (CD8A, K06458): human CD8A
* T-cell surface glycoprotein CD8 beta chain (CD8B, K06459): human CD8B, CD8B2
* CD74 antigen (CD74, DHLAG, K06505): human CD74
* killer cell lectin-like receptor subfamily D member 1 (KLRD1, CD94, K06516): human KLRD1
* killer cell lectin-like receptor subfamily C1 (KLRC1, NKG2A, K06541): human KLRC1
* proteasome activator subunit 1 (PA28 alpha) (PSME1, K06696): human PSME1
* proteasome activator subunit 2 (PA28 beta) (PSME2, K06697): human PSME2
* proteasome activator subunit 3 (PA28 gamma) (PSME3, K06698): human PSME3
* MHC class I antigen (MHC1, K06751): human HLA-A, HLA-B, HLA-C, HLA-E, HLA-F, HLA-G
* MHC class II antigen (MHC2, K06752): human 100507709, 100507714, 100509457, 101060835, HLA-DMA, HLA-DMB, HLA-DOA, HLA-DOB, HLA-DPA1, HLA-DPB1, HLA-DQA1, HLA-DQA2, HLA-DQB1, HLA-DQB2, HLA-DRA, HLA-DRB1, HLA-DRB3, HLA-DRB4, HLA-DRB5
* killer cell immunoglobulin-like receptor 3DL (KIR3DL, CD158, K07980): human 112268355, KIR3DL3, KIR3DL1, KIR3DL2, KIR3DS1
* killer cell immunoglobulin-like receptor 2DL1/2/3 (KIR2DL1_2_3, CD158A_B, K07981): human KIR2DL1, KIR2DL2, KIR2DL3
* killer cell immunoglobulin-like receptor 2DS (KIR2DS, CD158, K07982): human KIR2DS2, KIR2DS1, KIR2DS3, KIR2DS4, KIR2DS5
* calnexin (CANX, K08054): human CANX; budding yeast CNE1
* beta-2-microglobulin (B2M, K08055): human B2M
* protein disulfide-isomerase A3 (PDIA3, GRP58, K08056) [EC 5.3.4.1]: human PDIA3
* calreticulin (CALR, K08057): human CALR
* TAP binding protein (tapasin) (TAPBP, K08058): human TAPBP
* interferon, gamma-inducible protein 30 (IFI30, GILT, K08059): human IFI30
* MHC class II transactivator (CIITA, K08060) [EC 2.7.11.1]: human CIITA
* regulatory factor X 5 (RFX5, K08061): human RFX5
* regulatory factor X-associated ankyrin-containing protein (RFXANK, K08062): human RFXANK
* regulatory factor X-associated protein (RFXAP, K08063): human RFXAP
* nuclear transcription factor Y, alpha (NFYA, HAP2, K08064): human NFYA; budding yeast HAP2
* nuclear transcription Y subunit beta (NFYB, HAP3, K08065): human NFYB; budding yeast HAP3
* nuclear transcription factor Y, gamma (NFYC, HAP5, K08066): human NFYC; budding yeast HAP5
* heat shock 70kDa protein 4 (HSPA4, K09489): human HSPA4
* endoplasmic reticulum chaperone BiP (HSPA5, BIP, K09490) [EC 5.6.1.10]: human HSPA5; budding yeast KAR2
* T cell receptor alpha chain V region (TRAV, K10784)
* T-cell receptor beta chain V region (TRBV, K10785)
* killer cell immunoglobulin-like receptor 2DL4 (KIR2DL4, CD158D, K24231): human KIR2DL4
* killer cell immunoglobulin-like receptor 2DL5 (KIR2DL5, CD158F, K24232): human KIR2DL5A
* killer cell lectin-like receptor subfamily C2/3 (KLRC2_3, NKG2C_E, K24233): human KLRC2, KLRC3
* killer cell lectin-like receptor subfamily C4 (KLRC4, NKG2F, K24234): human KLRC4
* heat shock 70kDa protein 2 (HSPA2, K26598): human HSPA2
* tapasin-related protein (TAPBPL, K28445): human TAPBPL

Network elements (human):
* Antigen processing and presentation by MHC class I molecules (N00363)
* Antigen processing and presentation by MHC class II molecules (N00590)

Related pathways:
* Proteasome (map03050)
* Natural killer cell mediated cytotoxicity (map04650)
* T cell receptor signaling pathway (map04660)

Cross-references:
* GO: 0019885 0019886 0042591

References:
* Trombetta ES and Mellman I. Cell biology of antigen processing in vitro and in vivo. Annu Rev Immunol 23:975-1028 (2005) doi:10.1146/annurev.immunol.22.012703.104538
* Inaba K and Inaba M. Antigen recognition and presentation by dendritic cells. Int J Hematol 81:181-7 (2005) doi:10.1532/IJH97.04200
* Heath WR and Carbone FR. Cross-presentation in viral immunity and self-tolerance. Nat Rev Immunol 1:126-34 (2001) doi:10.1038/35100512
* Abele R and Tampe R. The ABCs of immunology: structure and function of TAP, the transporter associated with antigen processing. Physiology (Bethesda) 19:216-24 (2004) doi:10.1152/physiol.00002.2004
* Reith W et al. Regulation of MHC class II gene expression by the class II transactivator. Nat Rev Immunol 5:793-806 (2005) doi:10.1038/nri1708
* Honey K and Rudensky AY. Lysosomal cysteine proteases regulate antigen presentation. Nat Rev Immunol 3:472-82 (2003) doi:10.1038/nri1110
* Sercarz EE and Maverakis E. Mhc-guided processing: binding of large antigen fragments. Nat Rev Immunol 3:621-9 (2003) doi:10.1038/nri1149
* Ackerman AL and Cresswell P. Cellular mechanisms governing cross-presentation of exogenous antigens. Nat Immunol 5:678-84 (2004) doi:10.1038/ni1082
* Cresswell P et al. Mechanisms of MHC class I-restricted antigen processing and cross-presentation. Immunol Rev 207:145-57 (2005) doi:10.1111/j.0105-2896.2005.00316.x
* Zika E and Ting JP. Epigenetic control of MHC-II: interplay between CIITA and histone-modifying enzymes. Curr Opin Immunol 17:58-64 (2005) doi:10.1016/j.coi.2004.11.008
* Reith W and Mach B. The bare lymphocyte syndrome and the regulation of MHC expression. Annu Rev Immunol 19:331-73 (2001) doi:10.1146/annurev.immunol.19.1.331
* Lizee G et al. Tails of wonder: endocytic-sorting motifs key for exogenous antigen presentation. Trends Immunol 26:141-9 (2005) doi:10.1016/j.it.2005.01.005
* Watts C. The exogenous pathway for antigen presentation on major histocompatibility complex class II and CD1 molecules. Nat Immunol 5:685-92 (2004) doi:10.1038/ni1088
* Kaufmann SH and Schaible UE. Antigen presentation and recognition in bacterial infections. Curr Opin Immunol 17:79-87 (2005) doi:10.1016/j.coi.2004.12.004
* Groettrup M et al. Proteasomes in immune cells: more than peptide producers? Nat Rev Immunol 10:73-8 (2010) doi:10.1038/nri2687
* PubMed ids linked to this entry: 11244040, 11905820, 12776207, 12974477, 15224093, 15224094, 15304636, 15653312, 15653315, 15745856, 15771591, 15814328, 16181333, 16200082, 20010787
